Organism: Staphylococcus aureus (strain bovine RF122 / ET3-1)

Sub-pathway: malonyl-CoA from acetyl-CoA
Step 1 of 1: Acetyl-coenzyme A carboxylase carboxyl transferase subunit alpha, gene accA (SAB1558c), UniProt Q2YTE1, EC 2.1.3.15
  N(6)-carboxybiotinyl-L-lysyl-[protein] + acetyl-CoA = N(6)-biotinyl-L-lysyl-[protein] + malonyl-CoA [RHEA:54728]
  Location: Cytoplasm
  Function: Component of the acetyl coenzyme A carboxylase (ACC) complex. First, biotin carboxylase catalyzes the carboxylation of biotin on its carrier protein (BCCP) and then the CO(2) group is transferred by the carboxyltransferase to acetyl-CoA to form malonyl-CoA.
  Evidence for the pathway: by sequence model
Step 1 of 1: Acetyl-coenzyme A carboxylase carboxyl transferase subunit beta, gene accD (SAB1559c), UniProt Q2YTE0, EC 2.1.3.15
  N(6)-carboxybiotinyl-L-lysyl-[protein] + acetyl-CoA = N(6)-biotinyl-L-lysyl-[protein] + malonyl-CoA [RHEA:54728]
  Cofactors: Zn(2+)
  Location: Cytoplasm
  Evidence for the pathway: by sequence model

Pathway: malonyl-CoA biosynthesis (lipid metabolism) in Staphylococcus aureus (strain bovine RF122 / ET3-1).
